# Signaling by Oxytocin
Organism: Homo sapiens
Source: CellPhoneDB v5

Ligand -> receptor pairs (+ joins subunits):
- OXT -> AVPR2 (ligand-receptor)
- OXT -> OXTR (ligand-receptor)
- OXT -> AVPR1A (ligand-receptor)
- OXT -> AVPR1B (ligand-receptor)

Ligand-side genes: OXT (Oxytocin-neurophysin 1 proprotein)
Receptor genes: AVPR1A (Vasopressin V1a receptor); AVPR1B (Vasopressin V1b receptor); AVPR2 (Vasopressin V2 receptor); OXTR (Oxytocin receptor)